FAS-JNK signaling pathway
KEGG network element N01056, Homo sapiens
Type: Reference

Definition
FASLG -> FAS -> (DAXX+ASK1) -> JNK

Steps
1) FASLG activates FAS.
2) FAS activates (DAXX+ASK1) (DAXX+MAP3K5).
3) (DAXX+ASK1) activates JNK (MAPK8, MAPK9, MAPK10).

Genes
  FASLG; Fas ligand (GeneID 356)
  FAS; Fas cell surface death receptor (GeneID 355)
  DAXX; death domain associated protein (GeneID 1616)
  MAP3K5; mitogen-activated protein kinase kinase kinase 5 (GeneID 4217)
  MAPK8; mitogen-activated protein kinase 8 (GeneID 5599)
  MAPK9; mitogen-activated protein kinase 9 (GeneID 5601)
  MAPK10; mitogen-activated protein kinase 10 (GeneID 5602)

Network maps
  Apoptosis (nt06524)
  Parkinson disease (nt06463)

Pathways
  Apoptosis (hsa04210)

References
  Chang HY et al. Activation of apoptosis signal-regulating kinase 1 (ASK1) by the adapter protein Daxx. Science 281:1860-3 (1998) PMID:9743501
  Yang X et al. Daxx, a novel Fas-binding protein that activates JNK and apoptosis. Cell 89:1067-76 (1997) PMID:9215629
  Leist M and Jaattela M. Four deaths and a funeral: from caspases to alternative mechanisms. Nat Rev Mol Cell Biol 2:589-98 (2001) doi:10.1038/35085008
